aseanostatin P5
Mus musculus, Comparative Toxicogenomics Database, MeSH C069642

Effects on cell and tissue processes:
- aseanostatin P5 results in decreased angiogenesis involved in wound healing, in Cornea (PMID 17295090)
